ELF5 (Homo sapiens): relations recorded in Comparative Toxicogenomics Database
Pathway Commons computed the links between genes from records about chemicals. Many just mean that two genes share a chemical or a treatment in the cited papers.

ELF5 has its expression controlled by EGF [PMID 24758408]; NOG [PMID 27188386]; PIK3CA [PMID 20453058]; PPARG [PMID 16197558].
ELF5 has its state changed by BMP4 [PMID 25670856].
ELF5 is affected by 17beta-estradiol [PMID 19484750, 19619570, 24758408]; 2,3,7,8-tetrachlorodibenzodioxine [PMID 17035482, 19619570, 24058054]; BKM120 [PMID 36139627]; CGP 52608 [PMID 28238834]; Enterolactone [PMID 19167446]; aflatoxin B1 [PMID 30157460]; benzo[a]pyrene [PMID 27901495]; benzo[e]pyrene [PMID 30157460]; ciglitazone [PMID 16197558]; coumestrol [PMID 19167446]; crocidolite asbestos [PMID 25351596]; dexamethasone [PMID 25136773]; dorsomorphin [PMID 27188386]; folic acid [PMID 21867686]; genistein [PMID 25136773]; hydroquinone [PMID 31256213]; mercury dibromide [PMID 26272509, 27188386]; methapyrilene [PMID 30157460]; mifepristone [PMID 20519331]; naphthoquinone [PMID 23811387]; nickel atom [PMID 24768652, 25583101]; panobinostat [PMID 26272509, 27188386]; phenylmercury acetate [PMID 26272509, 27188386]; promegestone [PMID 20519331]; sotorasib [PMID 36139627].
ELF5 is affected by trametinib [PMID 36139627]; trichostatin A [PMID 24935251, 26272509, 27188386]; tris(2-butoxyethyl) phosphate [PMID 29024780]; valproic acid [PMID 23179753, 24383497, 26272509, 27188386].
ELF5 is in a complex with PGR; RORA.